Defective SLC26A4 causes Pendred syndrome (PDS)

Organism: Homo sapiens
Source: Reactome R-HSA-5619046

Solute carrier (SLC) genes that code chloride (Cl-)/bicarbonate (HCO3-) exchanger proteins are in the SLC4 and SLC26 families. SLC26A4 (pendrin) is thought to act as a chloride/anion exchanger but in the thyroid and inner ear, it also contributes to the conditioning of the endolymphatic fluid by mediating iodide (I-) transport. Defects in SLC26A4 can cause Pendred syndrome (PDS; MIM:274600), an autosomal recessive disorder characterised by congenital sensorineural hearing loss in association with thyroid goiter (Choi et al. 2011, Pesce & Kopp 2014).
PMID: 25009573, 21358184

Part of: SLC transporter disorders

Steps:

Step 1. SLC26A4 does not transport I- from cytosol to extracellular region
Failed reaction: it does not take place, and no products form. Normal inputs: I-
Compartment: cytosol
Defective catalyst: SLC26A4 mutants [plasma membrane], lacking its normal iodide transmembrane transporter activity
Solute carrier (SLC) genes that code chloride (Cl-)/bicarbonate (HCO3-) exchanger proteins are in the SLC4 and SLC26 families. SLC26A4 (pendrin) is thought to act as a chloride/anion exchanger but in the thyroid and inner ear, it also contributes to the conditioning of the endolymphatic fluid by mediating iodide (I-) transport. Defects in SLC26A4 can cause Pendred syndrome (PDS; MIM:274600), an autosomal recessive disorder characterised by congenital sensorineural hearing loss in association with thyroid goiter. Mutations causing PDS include F667C, L236P, T416P, E384G and H723R (Everett et al. 1997, Van Hauwe et al. 1998, Coyle et al. 1998, Usami et al. 1999).
Where:
  I- = iodide
  SLC26A4 mutants = any of SLC26A4 E384G, SLC26A4 F667C, SLC26A4 H723R, SLC26A4 L236P, SLC26A4 T416P
PMID: 9618167, 10190331, 9618166, 9398842

Members (1): SLC26A4